acetovanillone
Mus musculus, Comparative Toxicogenomics Database, MeSH C056165

Acetovanillone results in decreased expression of protein:
- Icam1, Mpo (PMID 19417757)

Acetovanillone results in decreased expression of mRNA:
- Hmox1 (PMID 21690482)

Interactions in context:
- acetovanillone inhibits the reaction [AGT protein results in increased abundance of Superoxides] (PMID 17391658)
- acetovanillone inhibits the reaction [AGT protein results in increased activity of PARP1 protein] (PMID 15502880)
- acetovanillone inhibits the reaction [AGT protein results in increased expression of EDN1 mRNA] (PMID 17391658)
- acetovanillone inhibits the reaction [8-Hydroxy-2-(di-n-propylamino)tetralin results in increased expression of AIF1 protein] (PMID 30366073)
- acetovanillone inhibits the reaction [[Maneb co-treated with Paraquat] results in increased expression of AIF1 protein] (PMID 28202386)
- acetovanillone inhibits the reaction [8-Hydroxy-2-(di-n-propylamino)tetralin results in increased expression of BAX protein] (PMID 30366073)
- acetovanillone inhibits the reaction [8-Hydroxy-2-(di-n-propylamino)tetralin results in decreased expression of BCL2 protein] (PMID 30366073)
- acetovanillone inhibits the reaction [8-Hydroxy-2-(di-n-propylamino)tetralin results in decreased expression of BCL2L1 protein] (PMID 30366073)
- acetovanillone inhibits the reaction [8-Hydroxy-2-(di-n-propylamino)tetralin results in increased cleavage of CASP3 protein] (PMID 30366073)
- acetovanillone inhibits the reaction [Cisplatin results in increased activity of CASP3 protein] (PMID 22147442)
- acetovanillone inhibits the reaction [TNF protein results in increased expression of CCL5 mRNA] (PMID 10495789)
- acetovanillone inhibits the reaction [Homocysteine results in decreased expression of CDH3 protein] (PMID 21647593)
- acetovanillone inhibits the reaction [Antimycin A results in decreased phosphorylation of CREB1 protein] (PMID 21538410)
- acetovanillone inhibits the reaction [cobaltous chloride results in increased expression of CTF1 protein] (PMID 16507596)
- acetovanillone inhibits the reaction [Vitamin K 3 results in increased expression of CTF1 protein] (PMID 16507596)
- acetovanillone inhibits the reaction [GPX1 protein affects the reaction [Phencyclidine results in increased activity of CYBA protein]] (PMID 29037473)
- acetovanillone inhibits the reaction [Homocysteine results in increased expression of DES mRNA] (PMID 20036696)
- acetovanillone inhibits the reaction [Homocysteine results in increased expression of DES protein] (PMID 20036696)
- acetovanillone inhibits the reaction [DMD gene mutant form results in increased expression of RELA protein modified form] (PMID 26930420)
- acetovanillone inhibits the reaction [DMD gene mutant form results in increased expression of SIRT1 mRNA] (PMID 26930420)
- acetovanillone inhibits the reaction [arsenite results in increased expression of ERO1A protein] (PMID 37659621)
- acetovanillone inhibits the reaction [Ketamine results in decreased expression of GAD1 protein] (PMID 18063801)
- acetovanillone inhibits the reaction [[Paraquat co-treated with Maneb] results in increased expression of GFAP protein] (PMID 30797899)
- acetovanillone inhibits the reaction [Pyruvaldehyde results in decreased activity of GLO1 protein] (PMID 25042521)
- acetovanillone inhibits the reaction [GPX1 protein affects the reaction [Phencyclidine affects the localization of NCF1 protein]] (PMID 29037473)
- acetovanillone inhibits the reaction [GPX1 protein affects the reaction [Phencyclidine results in decreased activity of SOD2 protein]] (PMID 29037473)
- acetovanillone inhibits the reaction [GPX1 protein affects the reaction [Phencyclidine results in increased activity of SOD1 protein]] (PMID 29037473)
- acetovanillone inhibits the reaction [[Paraquat co-treated with Maneb] results in decreased expression of GPX4 protein] (PMID 30797899)
- acetovanillone inhibits the reaction [8-Hydroxy-2-(di-n-propylamino)tetralin promotes the reaction [NCF1 protein binds to HTR1A protein]] (PMID 30366073)
- acetovanillone inhibits the reaction [8-Hydroxy-2-(di-n-propylamino)tetralin promotes the reaction [PRKCD protein binds to HTR1A protein]] (PMID 30366073)
- acetovanillone inhibits the reaction [8-Hydroxy-2-(di-n-propylamino)tetralin results in increased expression of HTR1A mRNA] (PMID 30366073)
- acetovanillone inhibits the reaction [8-Hydroxy-2-(di-n-propylamino)tetralin results in increased expression of HTR1A protein] (PMID 30366073)
- acetovanillone inhibits the reaction [TNF protein results in increased expression of ICAM1 mRNA] (PMID 10495789)
- acetovanillone inhibits the reaction [8-Hydroxy-2-(di-n-propylamino)tetralin results in increased expression of IFNG protein] (PMID 30366073)
- acetovanillone analog inhibits the reaction [manganese chloride results in increased expression of IL18 mRNA] (PMID 28539244)
- acetovanillone analog inhibits the reaction [manganese chloride results in increased expression of IL1B mRNA] (PMID 28539244)
- acetovanillone inhibits the reaction [[Lipopolysaccharides co-treated with Uric Acid] results in increased secretion of IL1B protein] (PMID 36796188)
- acetovanillone inhibits the reaction [Lipopolysaccharides results in increased secretion of IL1B protein] (PMID 19005069)
- acetovanillone inhibits the reaction [8-Hydroxy-2-(di-n-propylamino)tetralin results in increased expression of IL6 protein] (PMID 30366073)
- acetovanillone inhibits the reaction [cobaltous chloride results in increased expression of IL6 protein] (PMID 22472292)
- acetovanillone inhibits the reaction [di-n-butyltin results in increased expression of IL6 mRNA] (PMID 24631921)
- acetovanillone inhibits the reaction [di-n-butyltin results in increased expression of IL6 protein] (PMID 24631921)
- acetovanillone inhibits the reaction [Pyruvaldehyde results in increased expression of IL6 protein] (PMID 25042521)
- acetovanillone inhibits the reaction [[Maneb co-treated with Paraquat] results in increased expression of ITGAM protein] (PMID 28202386)
- acetovanillone inhibits the reaction [[Paraquat co-treated with Maneb] results in increased expression of ITGAM protein] (PMID 30797899)
- acetovanillone inhibits the reaction [LEP protein affects the abundance of Calcium] (PMID 16380530)
- acetovanillone inhibits the reaction [LEP protein results in increased abundance of Superoxides] (PMID 16380530)
- acetovanillone inhibits the reaction [LEP protein results in increased expression of NCF1 protein] (PMID 16380530)
- acetovanillone inhibits the reaction [LEP protein results in increased expression of NCF2 protein] (PMID 16380530)
- acetovanillone inhibits the reaction [LEPR gene mutant form results in decreased susceptibility to Acetylcholine] (PMID 19478208)
- acetovanillone inhibits the reaction [LEPR gene mutant form results in increased abundance of Superoxides] (PMID 19478208)
- acetovanillone inhibits the reaction [Cocaine results in increased phosphorylation of and results in increased activity of MAPK1 protein] (PMID 20354174)
- acetovanillone inhibits the reaction [[Paraquat co-treated with Maneb] results in increased phosphorylation of MAPK1 protein] (PMID 30797899)
- acetovanillone inhibits the reaction [Cocaine results in increased phosphorylation of and results in increased activity of MAPK3 protein] (PMID 20354174)
- acetovanillone inhibits the reaction [[Paraquat co-treated with Maneb] results in increased phosphorylation of MAPK3 protein] (PMID 30797899)
- acetovanillone inhibits the reaction [Cocaine results in increased phosphorylation of and results in increased activity of MAPK8 protein] (PMID 20354174)
- acetovanillone inhibits the reaction [8-Hydroxy-2-(di-n-propylamino)tetralin promotes the reaction [NCF1 protein binds to PRKCD protein]] (PMID 30366073)
- acetovanillone inhibits the reaction [Glucose results in increased phosphorylation of NFKBIA protein] (PMID 17065336)
- acetovanillone inhibits the reaction [[Maneb co-treated with Paraquat] results in increased phosphorylation of and results in decreased expression of NFKBIA protein] (PMID 28202386)
- acetovanillone inhibits the reaction [[Maneb co-treated with Paraquat] results in increased expression of NOS2 mRNA] (PMID 28202386)
- acetovanillone inhibits the reaction [[Paraquat co-treated with Maneb] results in increased expression of NOS2 mRNA] (PMID 30797899)
- acetovanillone inhibits the reaction [Homocysteine results in decreased expression of NPHS1 mRNA] (PMID 20036696)
- acetovanillone inhibits the reaction [Homocysteine results in decreased expression of NPHS1 protein] (PMID 20036696)
- acetovanillone inhibits the reaction [Homocysteine results in decreased expression of NPHS2 mRNA] (PMID 20036696)
- acetovanillone inhibits the reaction [Homocysteine results in decreased expression of NPHS2 protein] (PMID 20036696)
- acetovanillone inhibits the reaction [zinc chloride results in increased activity of PARP1 protein] (PMID 18509044)
- acetovanillone inhibits the reaction [8-Hydroxy-2-(di-n-propylamino)tetralin results in increased expression of PTGS2 protein] (PMID 30366073)
- acetovanillone inhibits the reaction [lipopolysaccharide, E coli O55-B5 results in increased expression of PTGS2 protein] (PMID 24337631)
- acetovanillone inhibits the reaction [Lipopolysaccharides results in increased expression of PTGS2 protein] (PMID 24967690)
- acetovanillone inhibits the reaction [Ketamine results in decreased expression of PVALB protein] (PMID 18063801)
- acetovanillone inhibits the reaction [Cocaine results in increased phosphorylation of and results in increased activity of RELA protein] (PMID 20354174)
- acetovanillone inhibits the reaction [[Maneb co-treated with Paraquat] results in increased phosphorylation of RELA protein] (PMID 28202386)
- acetovanillone inhibits the reaction [TNF protein results in increased phosphorylation of RELA protein] (PMID 19608869)
- acetovanillone inhibits the reaction [Homocysteine results in increased expression of S100A4 protein] (PMID 21647593)
- acetovanillone inhibits the reaction [[Paraquat co-treated with Maneb] results in decreased expression of SLC40A1 protein] (PMID 30797899)
- acetovanillone inhibits the reaction [Homocysteine results in decreased expression of TJP1 protein] (PMID 21647593)
- acetovanillone inhibits the reaction [cobaltous chloride results in increased expression of TNF protein] (PMID 22472292)
- acetovanillone inhibits the reaction [Lipopolysaccharides results in increased expression of TNF protein] (PMID 15795323)
- acetovanillone inhibits the reaction [[Maneb co-treated with Paraquat] results in increased expression of TNF mRNA] (PMID 28202386)
- acetovanillone inhibits the reaction [[Paraquat co-treated with Maneb] results in increased expression of TNF mRNA] (PMID 30797899)
- acetovanillone inhibits the reaction [Pyruvaldehyde results in increased expression of TNF protein] (PMID 25042521)

Effects on cell and tissue processes:
- acetovanillone inhibits the reaction [8-Hydroxy-2-(di-n-propylamino)tetralin affects behavior] (PMID 30366073)
- acetovanillone inhibits the reaction [Thapsigargin affects cardiac muscle cell contraction], in Myocytes, Cardiac, Cells, Cultured (PMID 39477182)
- acetovanillone inhibits the reaction [ALB modified form results in increased cell death], in Heart, Fibroblasts, Cells, Cultured (PMID 34609854)
- acetovanillone inhibits the reaction [[Maneb co-treated with Paraquat] results in increased cell death], in Brain Stem, Locus Coeruleus, Adrenergic Neurons (PMID 28202386)
- acetovanillone inhibits the reaction [[Paraquat co-treated with Maneb] results in increased cell death], in Pars Compacta, Dopaminergic Neurons (PMID 30797899)
- acetovanillone inhibits the reaction [Pyruvaldehyde results in increased cell death], in Skull, Cell Line (PMID 25042521)
- acetovanillone inhibits the reaction [AGT protein results in increased cellular response to DNA damage stimulus], in Microvessels, Endothelial Cells, Cells, Cultured (PMID 15502880)
- [acetovanillone co-treated with Pyruvaldehyde] results in increased glutathione biosynthetic process, in Skull, Cell Line (PMID 25042521)
- acetovanillone inhibits the reaction [[Paraquat co-treated with Maneb] results in decreased glutathione biosynthetic process], in Mesencephalon (PMID 30797899)
- acetovanillone inhibits the reaction [GPX1 protein affects the reaction [Phencyclidine results in decreased glutathione peroxidase activity]], in Prefrontal Cortex, Cytosol (PMID 29037473)
- acetovanillone inhibits the reaction [GPX1 protein affects the reaction [Phencyclidine results in decreased glutathione peroxidase activity]], in Prefrontal Cortex, Mitochondria (PMID 29037473)
- acetovanillone inhibits the reaction [[Paraquat co-treated with Maneb] results in increased iron import into cell], in Mesencephalon (PMID 30797899)
- acetovanillone inhibits the reaction [8-Hydroxy-2-(di-n-propylamino)tetralin results in increased lipid catabolic process], in Hypothalamus (PMID 30366073)
- acetovanillone inhibits the reaction [[Paraquat co-treated with Maneb] results in increased lipid catabolic process], in Mesencephalon (PMID 30797899)
- acetovanillone inhibits the reaction [Thapsigargin results in increased lipid oxidation], in Myocytes, Cardiac, Cells, Cultured (PMID 39477182)
- acetovanillone inhibits the reaction [[Maneb co-treated with Paraquat] results in increased microglial cell activation], in Brain Stem, Locus Coeruleus (PMID 28202386)
- acetovanillone inhibits the reaction [Antimycin A results in decreased mitochondrial electron transport, cytochrome c to oxygen], in Osteoblasts, Cell Line (PMID 21538410)
- acetovanillone inhibits the reaction [GPX1 protein affects the reaction [Phencyclidine results in decreased NADH dehydrogenase (ubiquinone) activity]], in Prefrontal Cortex, Mitochondria (PMID 29037473)
- acetovanillone inhibits the reaction [8-Hydroxy-2-(di-n-propylamino)tetralin results in increased NAD(P)H oxidase H2O2-forming activity], in Hypothalamus (PMID 30366073)
- acetovanillone inhibits the reaction [Antimycin A results in increased negative regulation of ATP biosynthetic process], in Osteoblasts, Cell Line (PMID 21538410)
- acetovanillone inhibits the reaction [Antimycin A results in increased negative regulation of cell population proliferation], in Osteoblasts, Cell Line (PMID 21538410)
- acetovanillone inhibits the reaction [[HTT gene mutant form results in increased susceptibility to Cadmium Chloride] which results in increased negative regulation of cell population proliferation], in Corpus Striatum, Neurons, Cell Line (PMID 30399392)
- acetovanillone inhibits the reaction [Nanotubes, Carbon results in increased negative regulation of leukocyte adhesion to vascular endothelial cell], in Lung, Venules, Leukocytes (PMID 29788500)
- acetovanillone inhibits the reaction [[Antimycin A results in decreased thioredoxin-disulfide reductase activity] which results in increased negative regulation of oxidoreductase activity], in Osteoblasts, Cell Line (PMID 21538410)
- acetovanillone inhibits the reaction [Antimycin A results in increased negative regulation of phosphatidylinositol 3-kinase activity], in Osteoblasts, Cell Line (PMID 21538410)
- acetovanillone inhibits the reaction [Pyruvaldehyde results in decreased nitric oxide biosynthetic process], in Skull, Cell Line (PMID 25042521)
- acetovanillone inhibits the reaction [Glucose affects positive regulation of apoptotic process], in Brain, Microvessels, Endothelial Cells, Cell Line (PMID 23731528)
- acetovanillone inhibits the reaction [Antimycin A results in increased positive regulation of cardiolipin metabolic process], in Osteoblasts, Cell Line (PMID 21538410)
- acetovanillone inhibits the reaction [[Antimycin A results in increased positive regulation of cardiolipin metabolic process] which results in increased oxidation of Cardiolipins], in Osteoblasts, Cell Line (PMID 21538410)
- acetovanillone inhibits the reaction [lipopolysaccharide, E coli O55-B5 results in increased positive regulation of cell death], in RAW 264.7 Cells (PMID 24337631)
- acetovanillone inhibits the reaction [Antimycin A results in increased positive regulation of cytosolic calcium ion concentration], in Osteoblasts, Cell Line (PMID 21538410)
- acetovanillone inhibits the reaction [Cisplatin results in increased positive regulation of epithelial cell apoptotic process], in Organ of Corti, Cell Line (PMID 22147442)
- acetovanillone inhibits the reaction [Antimycin A results in decreased positive regulation of mitochondrial membrane potential], in Osteoblasts, Cell Line (PMID 21538410)
- acetovanillone inhibits the reaction [DMD gene mutant form results in decreased positive regulation of monoatomic ion transmembrane transport], in Muscle, Skeletal (PMID 26930420)
- acetovanillone inhibits the reaction [Glucose affects positive regulation of NAD(P)H oxidase activity], in Brain, Microvessels, Endothelial Cells, Cell Line (PMID 23731528)
- acetovanillone inhibits the reaction [HTT gene mutant form promotes the reaction [Cadmium Chloride results in increased positive regulation of NAD(P)H oxidase activity]], in Corpus Striatum, Neurons, Cell Line (PMID 30399392)
- acetovanillone inhibits the reaction [Cisplatin results in increased positive regulation of reactive oxygen species biosynthetic process], in Organ of Corti, Cell Line (PMID 22147442)
- acetovanillone inhibits the reaction [Glucose affects positive regulation of reactive oxygen species biosynthetic process], in Brain, Microvessels, Endothelial Cells, Cell Line (PMID 23731528)
- acetovanillone inhibits the reaction [[HTT gene mutant form results in increased susceptibility to Cadmium Chloride] which results in increased positive regulation of reactive oxygen species biosynthetic process], in Corpus Striatum, Neurons, Cell Line (PMID 30399392)
- acetovanillone inhibits the reaction [Arsenic Trioxide results in increased positive regulation of superoxide anion generation], in Embryo, Mammalian, Fibroblasts, Cells, Cultured (PMID 27638049)
- acetovanillone results in decreased positive regulation of superoxide anion generation, in Muscle, Skeletal (PMID 26930420)
- acetovanillone inhibits the reaction [Pyruvaldehyde results in increased protein modification process], in Skull, Cell Line (PMID 25042521)
- acetovanillone inhibits the reaction [8-Hydroxy-2-(di-n-propylamino)tetralin results in increased protein oxidation], in Hypothalamus (PMID 30366073)
- acetovanillone inhibits the reaction [GPX1 protein affects the reaction [Phencyclidine results in increased protein oxidation]], in Prefrontal Cortex, Cytosol (PMID 29037473)
- acetovanillone inhibits the reaction [GPX1 protein affects the reaction [Phencyclidine results in increased protein oxidation]], in Prefrontal Cortex, Mitochondria (PMID 29037473)
- acetovanillone inhibits the reaction [8-Hydroxy-2-(di-n-propylamino)tetralin results in increased reactive oxygen species biosynthetic process], in Hypothalamus (PMID 30366073)
- acetovanillone inhibits the reaction [Nanotubes, Carbon results in increased reactive oxygen species biosynthetic process], in Cardiovascular System, Coronary Vessels (PMID 30081225)
- acetovanillone inhibits the reaction [Pyruvaldehyde results in increased reactive oxygen species biosynthetic process], in Skull, Cell Line (PMID 25042521)
- acetovanillone inhibits the reaction [Sodium Fluoride results in increased reactive oxygen species biosynthetic process], in Microglia, Cell Line, Transformed (PMID 24072958)
- acetovanillone inhibits the reaction [[ALB modified form affects reactive oxygen species metabolic process] which results in increased abundance of Reactive Oxygen Species], in Heart, Fibroblasts, Cells, Cultured (PMID 34609854)
- acetovanillone inhibits the reaction [di-n-butyltin results in increased reactive oxygen species metabolic process], in Microglia, Cell Line (PMID 24631921)
- acetovanillone inhibits the reaction [[[Lipopolysaccharides co-treated with Uric Acid] affects reactive oxygen species metabolic process] which results in increased abundance of Reactive Oxygen Species], in RAW 264.7 Cells, Intracellular Space (PMID 36796188)
- acetovanillone inhibits the reaction [GPX1 protein affects the reaction [Phencyclidine affects regulation of mitochondrial membrane potential]], in Prefrontal Cortex, Mitochondria (PMID 29037473)
- acetovanillone inhibits the reaction [8-Hydroxy-2-(di-n-propylamino)tetralin results in increased serotonin metabolic process], in Hypothalamus (PMID 30366073)
- acetovanillone inhibits the reaction [GPX1 protein affects the reaction [Phencyclidine results in decreased short-term memory]] (PMID 29037473)
- acetovanillone inhibits the reaction [GPX1 protein affects the reaction [Phencyclidine results in decreased social behavior]] (PMID 29037473)
- acetovanillone inhibits the reaction [GPX1 protein affects the reaction [Phencyclidine results in decreased succinate dehydrogenase (ubiquinone) activity]], in Prefrontal Cortex, Mitochondria (PMID 29037473)
- acetovanillone inhibits the reaction [[Maneb co-treated with Paraquat] results in increased superoxide anion generation], in Brain Stem, Locus Coeruleus (PMID 28202386)
- acetovanillone inhibits the reaction [Pyruvaldehyde results in increased superoxide anion generation], in Skull, Cell Line, Mitochondria (PMID 25042521)
- acetovanillone inhibits the reaction [Sodium Fluoride results in increased superoxide anion generation], in Microglia, Cell Line, Transformed (PMID 24072958)
- acetovanillone inhibits the reaction [Antimycin A results in decreased thioredoxin-disulfide reductase activity], in Osteoblasts, Cell Line (PMID 21538410)
- acetovanillone inhibits the reaction [Antimycin A results in increased tyrosine metabolic process], in Osteoblasts, Cell Line (PMID 21538410)
- acetovanillone inhibits the reaction [[Antimycin A results in increased tyrosine metabolic process] which results in increased abundance of Nitro Compounds], in Osteoblasts, Cell Line (PMID 21538410)
- acetovanillone inhibits the reaction [[Paraquat co-treated with Maneb] affects walking behavior], in Forelimb (PMID 30797899)
- acetovanillone inhibits the reaction [[Paraquat co-treated with Maneb] affects walking behavior], in Hindlimb (PMID 30797899)
